CYP27A1 (Homo sapiens): relations recorded in KEGG
The pairs below are inferred automatically from reactions and complexes. Any citations are for those, not for the pair itself.

CYP27A1 catalyses a step that follows the step catalysed by LIPA; SOAT1.